Reaction: 0.63107 diphosphate (MNXM11) [side 1] + 39.21 ADP (MNXM40333) [side 1] + 39.2062 phosphate (MNXM9) [side 1] = BIOMASS [side 1] + 0.0016142 gamma-carotene (MNXM1048) [side 1] + 4.4667e-05 NADH (MNXM10) [side 1] + 0.13735 UTP (MNXM1101474) [side 1] + 0.0002233 (6R)-5,10-methylene-5,6,7,8-tetrahydrofolate (MNXM1102150) [side 1] + 0.000223 (6R)-10-formyltetrahydrofolate (MNXM1102376) [side 1] + 0.13259 GTP (MNXM1103553) [side 1] + 0.1241 CTP (MNXM1103718) [side 1] + 0.00022333 (6S)-5,6,7,8-tetrahydrofolate (MNXM1103936) [side 1] + 0.000279 acetyl-CoA (MNXM1104266) [side 1] + 0.000223 adenosylcob(III)alamin (MNXM1104551) [side 1] + 9.8267e-05 succinyl-CoA (MNXM1104774) [side 1] + 0.39075 L-alanine (MNXM1105732) [side 1] + 3.1267e-05 malonyl-CoA (MNXM1106093) [side 1] + 0.52501 L-leucine (MNXM1106761) [side 1] + 0.000223 Fe(II)-heme o (MNXM1107744) [side 1] + 0.085649 L-histidine (MNXM1107769) [side 1] + 0.18658 L-asparagine (MNXM1107821) [side 1] + 0.0034222 all-trans-beta-carotene (MNXM1108250) [side 1] + 0.23611 L-proline (MNXM114) [side 1] + 0.03327 putrescine (MNXM118) [side 1] + 0.0067443 spermidine (MNXM124) [side 1] + 0.004512 Ca(2+) (MNXM128) [side 1] + 0.000223 S-adenosyl-L-methionine (MNXM1363767) [side 1] + 0.000223 (6S)-5-methyl-5,6,7,8-tetrahydrofolate (MNXM1363963) [side 1] + 0.0002233 FAD (MNXM1364149) [side 1] + 0.1926 L-lysine (MNXM1364268) [side 1] + 0.0016444 phylloquinone (MNXM1364296) [side 1] + 0.23149 L-aspartate (MNXM1364497) [side 1] + 0.0029056 all-trans-zeaxanthin (MNXM1364630) [side 1] + 5.353e-05 undecaprenyl diphosphate (MNXM1364680) [side 1] + 0.025228 lipid A disaccharide (E. coli) (MNXM1370477) [side 1] + 0.006816 Fe(2+) (MNXM1370983) [side 1] + 0.006816 Fe(3+) (MNXM1370984) [side 1] + 0.25278 L-threonine (MNXM142) [side 1] + 0.023887 Sulfoquinovosyldiacylglycerol (n-C16 0) (MNXM146235) [side 1] + 0.0017653 1,2-Diacyl-3-beta-D-galactosyl-sn-glycerol (n-C16 1) (MNXM146469) [side 1] + 0.030329 1,2-Diacyl-3-beta-D-galactosyl-sn-glycerol (n-C16) (MNXM146470) [side 1] + 7.8137e-05 1,2-Diacyl-3-beta-D-galactosyl-sn-glycerol (n-C18 0) (MNXM146471) [side 1] + 0.00072349 1,2-Diacyl-3-beta-D-galactosyl-sn-glycerol (n-C18 1) (MNXM146472) [side 1] + 0.00072349 1,2-Diacyl-3-beta-D-galactosyl-sn-glycerol (n-C18 1) (MNXM146473) [side 1] + 0.0096572 1,2-Diacyl-3-beta-D-galactosyl-sn-glycerol (n-C18 2) (MNXM146474) [side 1] + 0.014397 1,2-Diacyl-3-beta-D-galactosyl-sn-glycerol (n-C18 3) (MNXM146475) [side 1] + 7.2349e-05 1,2-Diacyl-3-beta-D-galactosyl-sn-glycerol (n-C18 3) (MNXM146476) [side 1] + 0.00043409 1,2-Diacyl-3-beta-D-galactosyl-sn-glycerol (n-C18 4) (MNXM146477) [side 1] + 0.025228 Peptidoglycan subunit of Synechocystis sp. PCC8603 (MNXM146607) [side 2] + 0.0015338 Digalactosyl-diacylglycerol(n-C16 1) (MNXM147087) [side 1] + 0.020767 Digalactosyl-diacylglycerol(n-C16) (MNXM147088) [side 1] + 0.0003552 Digalactosyl-diacylglycerol(n-C18 0) (MNXM147089) [side 1] + 0.00046418 Digalactosyl-diacylglycerol(n-C18 1) (MNXM147090) [side 1] + 0.00046418 Digalactosyl-diacylglycerol(n-C18 1) (MNXM147091) [side 1] + 0.0053017 Digalactosyl-diacylglycerol(n-C18 2) (MNXM147092) [side 1] + 0.011532 Digalactosyl-diacylglycerol(n-C18 3) (MNXM147093) [side 1] + 0.00015136 Digalactosyl-diacylglycerol(n-C18 3) (MNXM147094) [side 1] + 0.00062563 Digalactosyl-diacylglycerol(n-C18 4) (MNXM147095) [side 1] + 1e-06 Phosphatidylglycerol (dioctadec-6-9-12-15-tetraenoyl, n-C18 4) (MNXM147280) [side 1] + 1e-06 Phosphatidylglycerol (dioctadec-6-9-12-trienoyl, n-C18 3) (MNXM147281) [side 1] + 0.0012947 Phosphatidylglycerol (dioctadec-9-12-15-trienoyl, n-C18 3) (MNXM147282) [side 1] + 0.0051823 Phosphatidylglycerol (dioctadec-9-12-dienoyl, n-C18 2) (MNXM147283) [side 1] + 0.00051025 Phosphatidylglycerol (dioctadec-9-enoyl, n-C18 1) (MNXM147284) [side 1] + 0.0027596 Sulfoquinovosyldiacylglycerol (n-C16 1) (MNXM147312) [side 1] + 0.00052434 Sulfoquinovosyldiacylglycerol (n-C18 0) (MNXM147313) [side 1] + 0.0030684 Sulfoquinovosyldiacylglycerol (n-C18 1) (MNXM147314) [side 1] + 0.0030684 Sulfoquinovosyldiacylglycerol (n-C18 1) (MNXM147315) [side 1] + 0.0081564 Sulfoquinovosyldiacylglycerol (n-C18 2) (MNXM147316) [side 1] + 0.00025246 Sulfoquinovosyldiacylglycerol (n-C18 3) (MNXM147317) [side 1] + 0.00034956 Sulfoquinovosyldiacylglycerol (n-C18 3) (MNXM147318) [side 1] + 1e-06 Sulfoquinovosyldiacylglycerol (n-C18 4) (MNXM147319) [side 1] + 0.31019 L-valine (MNXM199) [side 1] + 0.003029 Mn(2+) (MNXM2255) [side 1] + 0.00022333 heme b (MNXM249) [side 1] + 0.00022333 riboflavin (MNXM270) [side 1] + 0.00026324 (+)-alpha-tocopherol (MNXM2741) [side 1] + 0.003787 Na(+) (MNXM27) [side 1] + 0.026311 dATP (MNXM286) [side 1] + 0.33982 glycine (MNXM29) [side 1] + 0.000223 chorismate (MNXM337) [side 1] + 0.024092 dGTP (MNXM344) [side 1] + 0.0025182 echinenone (MNXM3591) [side 1] + 0.024022 dCTP (MNXM360) [side 1] + 0.25602 L-glutamine (MNXM37) [side 1] + 0.026402 dTTP (MNXM394) [side 1] + 39.3462 ATP (MNXM3) [side 1] + 1.4478e-05 beta-tocopherol (MNXM4488) [side 1] + 0.000223 glutathione (MNXM490899) [side 1] + 0.00022376 delta-tocopherol (MNXM5121) [side 1] + 0.003787 sulfate (MNXM58) [side 1] + 0.00011167 NADP(+) (MNXM5) [side 1] + 0.0075733 Mg(2+) (MNXM653) [side 1] + 0.0030293 molybdate (MNXM726092) [side 1] + 0.0001675 CoA (MNXM727276) [side 1] + 0.28889 L-isoleucine (MNXM728337) [side 1] + 0.003008 Zn(2+) (MNXM729215) [side 1] + 0.01136 NH4(+) (MNXM729302) [side 1] + 0.003008 Cu(2+) (MNXM731166) [side 1] + 0.00051025 Phosphatidylglycerol (dioctadec-11-enoyl, n-C18:1) (MNXM731815) [side 1] + 1.4478e-05 Gamma-Tocopherol (MNXM733036) [side 1] + 0.0079965 dipalmitoyl phosphatidylglycerol (MNXM734041) [side 1] + 0.021191 Chlorophyll a (MNXM736583) [side 1] + 0.00027416 distearoyl phosphatidylglycerol (MNXM737492) [side 1] + 0.26713 L-serine (MNXM737787) [side 1] + 0.000223 Heme A (MNXM737850) [side 1] + 0.045834 L-cysteine (MNXM738068) [side 1] + 0.000335 NADPH (MNXM738702) [side 1] + 0.090279 L-methionine (MNXM738804) [side 1] + 0.23195 L-arginine (MNXM739527) [side 1] + 0.00013632 Phosphatidylglycerol (dihexadec-9-enoyl, n-C16:1) (MNXM739991) [side 1] + 0.27871 L-glutamate (MNXM741173) [side 1] + 0.071297 L-tryptophan (MNXM741553) [side 1] + 0.18473 L-phenylalanine (MNXM741664) [side 1] + 0.13426 L-tyrosine (MNXM76) [side 1] + 0.0017867 NAD(+) (MNXM8) [side 1] + 0.0030293 Co(2+) (MNXM90960) [side 1] + 0.1692 K(+) (MNXM95) [side 1] + 34.6099 H2O (WATER) [side 1]
Not balanced or not checked. Transport between compartments.
Compounds:
- diphosphate (MNXM11; chebi:33019), HO7P2, charge -3, SMILES [H]OP(=O)([O-])OP(=O)([O-])[O-]
- ADP (MNXM40333; chebi:456216), C10H12N5O10P2, charge -3, SMILES NC1=NC=NC2=C1N=CN2[C@@H]1O[C@H](COP(=O)([O-])OP(=O)([O-])[O-])[C@@H](O)[C@H]1O
- phosphate (MNXM9; chebi:43474), HO4P, charge -2, SMILES [H]OP(=O)([O-])[O-]
- BIOMASS (BIOMASS; mnx:BIOMASS)
- gamma-carotene (MNXM1048; chebi:27740), C40H56, charge 0, SMILES CC(C)=CCC/C(C)=C/C=C/C(C)=C/C=C/C(C)=C/C=C/C=C(C)/C=C/C=C(C)/C=C/C1=C(C)CCCC1(C)C
- NADH (MNXM10; chebi:57945), C21H27N7O14P2, charge -2, SMILES NC(=O)C1=CN([C@@H]2O[C@H](COP(=O)([O-])OP(=O)([O-])OC[C@H]3O[C@@H](N4C=NC5=C4N=CN=C5N)[C@H](O)[C@@H]3O)[C@@H](O)[C@H]2O)C=CC1
- UTP (MNXM1101474; chebi:46398), C9H11N2O15P3, charge -4, SMILES O=C1C=CN([C@@H]2O[C@H](COP(=O)([O-])OP(=O)([O-])OP(=O)([O-])[O-])[C@@H](O)[C@H]2O)C(=O)N1
- (6R)-5,10-methylene-5,6,7,8-tetrahydrofolate (MNXM1102150; chebi:15636), C20H21N7O6, charge -2, SMILES NC1=NC2=C(C(=O)N1)N1CN(C3=CC=C(C(=O)N[C@@H](CCC(=O)[O-])C(=O)[O-])C=C3)C[C@H]1CN2
- (6R)-10-formyltetrahydrofolate (MNXM1102376; chebi:195366), C20H21N7O7, charge -2, SMILES NC1=NC2=C(N[C@@H](CN(C=O)C3=CC=C(C(=O)N[C@@H](CCC(=O)[O-])C(=O)[O-])C=C3)CN2)C(=O)N1
- GTP (MNXM1103553; chebi:37565), C10H12N5O14P3, charge -4, SMILES NC1=NC2=C(N=CN2[C@@H]2O[C@H](COP(=O)([O-])OP(=O)([O-])OP(=O)([O-])[O-])[C@@H](O)[C@H]2O)C(=O)N1
- CTP (MNXM1103718; chebi:37563), C9H12N3O14P3, charge -4, SMILES NC1=NC(=O)N([C@@H]2O[C@H](COP(=O)([O-])OP(=O)([O-])OP(=O)([O-])[O-])[C@@H](O)[C@H]2O)C=C1
- (6S)-5,6,7,8-tetrahydrofolate (MNXM1103936; chebi:57453), C19H21N7O6, charge -2, SMILES NC1=NC2=C(N[C@@H](CNC3=CC=C(C(=O)N[C@@H](CCC(=O)[O-])C(=O)[O-])C=C3)CN2)C(=O)N1
- acetyl-CoA (MNXM1104266; chebi:57288), C23H34N7O17P3S, charge -4, SMILES CC(=O)SCCNC(=O)CCNC(=O)[C@H](O)C(C)(C)COP(=O)([O-])OP(=O)([O-])OC[C@H]1O[C@@H](N2C=NC3=C2N=CN=C3N)[C@H](O)[C@@H]1OP(=O)([O-])[O-]
- adenosylcob(III)alamin (MNXM1104551; chebi:18408), C72H100CoN18O17P, charge 0, SMILES CC1=CC2=C(C=C1C)[N+]1=CN2[C@H]2O[C@H](CO)[C@@H](OP(=O)([O-])O[C@H](C)CNC(=O)CC[C@@]3(C)C4=C(C)C5=[N+]6C(=CC7=[N+]8C(=C(C)C9=[N+]%10[C@@](C)([C@@H]([C@@H]3CC(N)=O)N4[Co-3]168%10C[C@H]1O[C@@H](N3C=NC4=C3N=CN=C4N)[C@H](O)[C@@H]1O)[C@@](C)(CC(N)=O)[C@@H]9CCC(N)=O)[C@@](C)(CC(N)=O)[C@@H]7CCC(N)=O)C(C)(C)[C@@H]5CCC(N)=O)[C@H]2O
- succinyl-CoA (MNXM1104774; chebi:57292), C25H35N7O19P3S, charge -5, SMILES CC(C)(COP(=O)([O-])OP(=O)([O-])OC[C@H]1O[C@@H](N2C=NC3=C2N=CN=C3N)[C@H](O)[C@@H]1OP(=O)([O-])[O-])[C@@H](O)C(=O)NCCC(=O)NCCSC(=O)CCC(=O)[O-]
- L-alanine (MNXM1105732; chebi:57972), C3H7NO2, charge 0, SMILES C[C@H]([NH3+])C(=O)[O-]
- malonyl-CoA (MNXM1106093; chebi:57384), C24H33N7O19P3S, charge -5, SMILES CC(C)(COP(=O)([O-])OP(=O)([O-])OC[C@H]1O[C@@H](N2C=NC3=C2N=CN=C3N)[C@H](O)[C@@H]1OP(=O)([O-])[O-])[C@@H](O)C(=O)NCCC(=O)NCCSC(=O)CC(=O)[O-]
- L-leucine (MNXM1106761; chebi:57427), C6H13NO2, charge 0, SMILES CC(C)C[C@H]([NH3+])C(=O)[O-]
- Fe(II)-heme o (MNXM1107744; chebi:60530), C49H56FeN4O5, charge -2, SMILES C=CC1=C(C)C2=[N+]3C1=CC1=C(C)C(CCC(=O)[O-])=C4C=C5C(CCC(=O)[O-])=C(C)C6=[N+]5[Fe-2]3(N3C(=C6)C(C)=C([C@@H](O)CC/C=C(\C)CC/C=C(\C)CCC=C(C)C)C3=C2)N14
- L-histidine (MNXM1107769; chebi:57595), C6H9N3O2, charge 0, SMILES [NH3+][C@@H](CC1=CNC=N1)C(=O)[O-]
- L-asparagine (MNXM1107821; chebi:58048), C4H8N2O3, charge 0, SMILES NC(=O)C[C@H]([NH3+])C(=O)[O-]
- all-trans-beta-carotene (MNXM1108250; chebi:17579), C40H56, charge 0, SMILES CC1=C(/C=C/C(C)=C/C=C/C(C)=C/C=C/C=C(C)/C=C/C=C(C)/C=C/C2=C(C)CCCC2(C)C)C(C)(C)CCC1
- L-proline (MNXM114; chebi:60039), C5H9NO2, charge 0, SMILES O=C([O-])[C@@H]1CCC[NH2+]1
- putrescine (MNXM118; chebi:326268), C4H14N2, charge 2, SMILES [NH3+]CCCC[NH3+]
- spermidine (MNXM124; chebi:57834), C7H22N3, charge 3, SMILES [NH3+]CCCC[NH2+]CCC[NH3+]
- Ca(2+) (MNXM128; chebi:29108), Ca, charge 2, SMILES [Ca+2]
- S-adenosyl-L-methionine (MNXM1363767; chebi:59789), C15H23N6O5S, charge 1, SMILES C[S+](CC[C@H]([NH3+])C(=O)[O-])C[C@H]1O[C@@H](N2C=NC3=C2N=CN=C3N)[C@H](O)[C@@H]1O
- (6S)-5-methyl-5,6,7,8-tetrahydrofolate (MNXM1363963; chebi:18608), C20H23N7O6, charge -2, SMILES CN1C2=C(N=C(N)NC2=O)NC[C@@H]1CNC1=CC=C(C(=O)N[C@@H](CCC(=O)[O-])C(=O)[O-])C=C1
- FAD (MNXM1364149; chebi:57692), C27H33N9O15P2, charge 0, SMILES CC1=CC2=C(C=C1C)N(C[C@H](O)[C@H](O)[C@H](O)COP(=O)(O)OP(=O)(O)OC[C@H]1O[C@@H](N3C=NC4=C3N=CN=C4N)[C@H](O)[C@@H]1O)C1=NC(=O)NC(=O)C1=N2
- L-lysine (MNXM1364268; chebi:32551), C6H15N2O2, charge 1, SMILES [NH3+]CCCC[C@H]([NH3+])C(=O)[O-]
- phylloquinone (MNXM1364296; chebi:18067), C31H46O2, charge 0, SMILES CC1=C(C/C=C(\C)CCC[C@H](C)CCC[C@H](C)CCCC(C)C)C(=O)C2=C(C=CC=C2)C1=O
- L-aspartate (MNXM1364497; chebi:29991), C4H6NO4, charge -1, SMILES [NH3+][C@@H](CC(=O)[O-])C(=O)[O-]
- all-trans-zeaxanthin (MNXM1364630; chebi:27547), C40H56O2, charge 0, SMILES CC1=C(/C=C/C(C)=C/C=C/C(C)=C/C=C/C=C(C)/C=C/C=C(C)/C=C/C2=C(C)C[C@@H](O)CC2(C)C)C(C)(C)C[C@H](O)C1
- undecaprenyl diphosphate (MNXM1364680; chebi:53042), C55H92O7P2, charge 0, SMILES CC(C)=CCCC(C)=CCCC(C)=CCCC(C)=CCCC(C)=CCCC(C)=CCCC(C)=CCCC(C)=CCCC(C)=CCCC(C)=CCCC(C)=CCOP(=O)(O)OP(=O)(O)O
- lipid A disaccharide (E. coli) (MNXM1370477; chebi:58466), C68H127N2O20P, charge -2, SMILES CCCCCCCCCCC[C@@H](O)CC(=O)N[C@H]1[C@H](OC[C@H]2O[C@H](OP(=O)([O-])[O-])[C@H](NC(=O)C[C@H](O)CCCCCCCCCCC)[C@@H](OC(=O)C[C@H](O)CCCCCCCCCCC)[C@@H]2O)O[C@H](CO)[C@@H](O)[C@@H]1OC(=O)C[C@H](O)CCCCCCCCCCC
- Fe(2+) (MNXM1370983; chebi:29033), Fe, charge 2, SMILES [Fe+2]
- Fe(3+) (MNXM1370984; chebi:29034), Fe, charge 3, SMILES [Fe+3]
- L-threonine (MNXM142; chebi:57926), C4H9NO3, charge 0, SMILES C[C@@H](O)[C@H]([NH3+])C(=O)[O-]
- Sulfoquinovosyldiacylglycerol (n-C16 0) (MNXM146235; biggM:sqdg160)
- 1,2-Diacyl-3-beta-D-galactosyl-sn-glycerol (n-C16 1) (MNXM146469; biggM:mgdg161)
- 1,2-Diacyl-3-beta-D-galactosyl-sn-glycerol (n-C16) (MNXM146470; biggM:mgdg160)
- 1,2-Diacyl-3-beta-D-galactosyl-sn-glycerol (n-C18 0) (MNXM146471; biggM:mgdg180)
- 1,2-Diacyl-3-beta-D-galactosyl-sn-glycerol (n-C18 1) (MNXM146472; biggM:mgdg181)
- 1,2-Diacyl-3-beta-D-galactosyl-sn-glycerol (n-C18 1) (MNXM146473; biggM:mgdg181_9)
- 1,2-Diacyl-3-beta-D-galactosyl-sn-glycerol (n-C18 2) (MNXM146474; biggM:mgdg182_9_12)
- 1,2-Diacyl-3-beta-D-galactosyl-sn-glycerol (n-C18 3) (MNXM146475; biggM:mgdg183_6_9_12)
- 1,2-Diacyl-3-beta-D-galactosyl-sn-glycerol (n-C18 3) (MNXM146476; biggM:mgdg183_9_12_15)
- 1,2-Diacyl-3-beta-D-galactosyl-sn-glycerol (n-C18 4) (MNXM146477; biggM:mgdg184_6_9_12_15)
- Peptidoglycan subunit of Synechocystis sp. PCC8603 (MNXM146607; biggM:peptido_syn)
- Digalactosyl-diacylglycerol(n-C16 1) (MNXM147087; biggM:dgdg161)
- Digalactosyl-diacylglycerol(n-C16) (MNXM147088; biggM:dgdg160)
- Digalactosyl-diacylglycerol(n-C18 0) (MNXM147089; biggM:dgdg180)
- Digalactosyl-diacylglycerol(n-C18 1) (MNXM147090; biggM:dgdg181)
- Digalactosyl-diacylglycerol(n-C18 1) (MNXM147091; biggM:dgdg181_9)
- Digalactosyl-diacylglycerol(n-C18 2) (MNXM147092; biggM:dgdg182_9_12)
- Digalactosyl-diacylglycerol(n-C18 3) (MNXM147093; biggM:dgdg183_6_9_12)
- Digalactosyl-diacylglycerol(n-C18 3) (MNXM147094; biggM:dgdg183_9_12_15)
- Digalactosyl-diacylglycerol(n-C18 4) (MNXM147095; biggM:dgdg184_6_9_12_15)
- Phosphatidylglycerol (dioctadec-6-9-12-15-tetraenoyl, n-C18 4) (MNXM147280; biggM:pg184_6_9_12_15)
- Phosphatidylglycerol (dioctadec-6-9-12-trienoyl, n-C18 3) (MNXM147281; biggM:pg183_6_9_12)
- Phosphatidylglycerol (dioctadec-9-12-15-trienoyl, n-C18 3) (MNXM147282; biggM:pg183_9_12_15)
- Phosphatidylglycerol (dioctadec-9-12-dienoyl, n-C18 2) (MNXM147283; biggM:pg182_9_12)
- Phosphatidylglycerol (dioctadec-9-enoyl, n-C18 1) (MNXM147284; biggM:pg181_9)
- Sulfoquinovosyldiacylglycerol (n-C16 1) (MNXM147312; biggM:sqdg161)
- Sulfoquinovosyldiacylglycerol (n-C18 0) (MNXM147313; biggM:sqdg180)
- Sulfoquinovosyldiacylglycerol (n-C18 1) (MNXM147314; biggM:sqdg181)
- Sulfoquinovosyldiacylglycerol (n-C18 1) (MNXM147315; biggM:sqdg181_9)
- Sulfoquinovosyldiacylglycerol (n-C18 2) (MNXM147316; biggM:sqdg182_9_12)
- Sulfoquinovosyldiacylglycerol (n-C18 3) (MNXM147317; biggM:sqdg183_6_9_12)
- Sulfoquinovosyldiacylglycerol (n-C18 3) (MNXM147318; biggM:sqdg183_9_12_15)
- Sulfoquinovosyldiacylglycerol (n-C18 4) (MNXM147319; biggM:sqdg184_6_9_12_15)
- L-valine (MNXM199; chebi:57762), C5H11NO2, charge 0, SMILES CC(C)[C@H]([NH3+])C(=O)[O-]
- Mn(2+) (MNXM2255; chebi:29035), Mn, charge 2, SMILES [Mn+2]
- heme b (MNXM249; chebi:60344), C34H30FeN4O4, charge -2, SMILES C=CC1=C(C)C2=CC3=C(C=C)C(C)=C4C=C5C(C)=C(CCC(=O)[O-])C6=[N+]5[Fe-2]5(N7C(=CC1=[N+]25)C(C)=C(CCC(=O)[O-])C7=C6)N43
- riboflavin (MNXM270; chebi:57986), C17H19N4O6, charge -1, SMILES CC1=C(C)C=C2C(=C1)N=C1C(=O)[N-]C(=O)N=C1N2C[C@H](O)[C@H](O)[C@H](O)CO
- (+)-alpha-tocopherol (MNXM2741; chebi:18145), C29H50O2, charge 0, SMILES CC1=C(O)C(C)=C2CC[C@@](C)(CCC[C@H](C)CCC[C@H](C)CCCC(C)C)OC2=C1C
- Na(+) (MNXM27; chebi:29101), Na, charge 1, SMILES [Na+]
- dATP (MNXM286; chebi:61404), C10H12N5O12P3, charge -4, SMILES NC1=NC=NC2=C1N=CN2[C@H]1C[C@H](O)[C@@H](COP(=O)([O-])OP(=O)([O-])OP(=O)([O-])[O-])O1
- glycine (MNXM29; chebi:57305), C2H5NO2, charge 0, SMILES [NH3+]CC(=O)[O-]
- chorismate (MNXM337; chebi:29748), C10H8O6, charge -2, SMILES C=C(O[C@@H]1C=C(C(=O)[O-])C=C[C@H]1O)C(=O)[O-]
- dGTP (MNXM344; chebi:61429), C10H12N5O13P3, charge -4, SMILES NC1=NC2=C(N=CN2[C@H]2C[C@H](O)[C@@H](COP(=O)([O-])OP(=O)([O-])OP(=O)([O-])[O-])O2)C(=O)N1
- echinenone (MNXM3591; chebi:4746), C40H54O, charge 0, SMILES CC1=C(/C=C/C(C)=C/C=C/C(C)=C/C=C/C=C(C)/C=C/C=C(C)/C=C/C2=C(C)C(=O)CCC2(C)C)C(C)(C)CCC1
- dCTP (MNXM360; chebi:61481), C9H12N3O13P3, charge -4, SMILES NC1=NC(=O)N([C@H]2C[C@H](O)[C@@H](COP(=O)([O-])OP(=O)([O-])OP(=O)([O-])[O-])O2)C=C1
- L-glutamine (MNXM37; chebi:58359), C5H10N2O3, charge 0, SMILES NC(=O)CC[C@H]([NH3+])C(=O)[O-]
- dTTP (MNXM394; chebi:37568), C10H13N2O14P3, charge -4, SMILES CC1=CN([C@H]2C[C@H](O)[C@@H](COP(=O)([O-])OP(=O)([O-])OP(=O)([O-])[O-])O2)C(=O)NC1=O
- ATP (MNXM3; chebi:30616), C10H12N5O13P3, charge -4, SMILES NC1=NC=NC2=C1N=CN2[C@@H]1O[C@H](COP(=O)([O-])OP(=O)([O-])OP(=O)([O-])[O-])[C@@H](O)[C@H]1O
- beta-tocopherol (MNXM4488; chebi:47771), C28H48O2, charge 0, SMILES CC1=C2O[C@](C)(CCC[C@H](C)CCC[C@H](C)CCCC(C)C)CCC2=C(C)C(O)=C1
- glutathione (MNXM490899; chebi:57925), C10H16N3O6S, charge -1, SMILES [NH3+][C@@H](CCC(=O)N[C@@H](CS)C(=O)NCC(=O)[O-])C(=O)[O-]
- delta-tocopherol (MNXM5121; chebi:47772), C27H46O2, charge 0, SMILES CC1=C2O[C@](C)(CCC[C@H](C)CCC[C@H](C)CCCC(C)C)CCC2=CC(O)=C1
- sulfate (MNXM58; chebi:16189), O4S, charge -2, SMILES O=S(=O)([O-])[O-]
- NADP(+) (MNXM5; chebi:58349), C21H25N7O17P3, charge -3, SMILES NC(=O)C1=CC=C[N+]([C@@H]2O[C@H](COP(=O)([O-])OP(=O)([O-])OC[C@H]3O[C@@H](N4C=NC5=C4N=CN=C5N)[C@H](OP(=O)([O-])[O-])[C@@H]3O)[C@@H](O)[C@H]2O)=C1
- Mg(2+) (MNXM653; chebi:18420), Mg, charge 2, SMILES [Mg+2]
- molybdate (MNXM726092; chebi:36264), MoO4, charge -2, SMILES O=[Mo](=O)([O-])[O-]
- CoA (MNXM727276; chebi:57287), C21H32N7O16P3S, charge -4, SMILES CC(C)(COP(=O)([O-])OP(=O)([O-])OC[C@H]1O[C@@H](N2C=NC3=C2N=CN=C3N)[C@H](O)[C@@H]1OP(=O)([O-])[O-])[C@@H](O)C(=O)NCCC(=O)NCCS
- L-isoleucine (MNXM728337; chebi:58045), C6H13NO2, charge 0, SMILES CC[C@H](C)[C@H]([NH3+])C(=O)[O-]
- Zn(2+) (MNXM729215; chebi:29105), Zn, charge 2, SMILES [Zn+2]
- NH4(+) (MNXM729302; chebi:28938), H4N, charge 1, SMILES [H][N+]([H])([H])[H]
- Cu(2+) (MNXM731166; chebi:29036), Cu, charge 2, SMILES [Cu+2]
- Phosphatidylglycerol (dioctadec-11-enoyl, n-C18:1) (MNXM731815; biggM:pg181), C42H78O10P, charge -1, SMILES CCCCCCC=CCCCCCCCCCC(=O)OCC(COP(=O)([O-])OCC(O)CO)OC(=O)CCCCCCCCCC=CCCCCCC
- Gamma-Tocopherol (MNXM733036; biggM:gtocophe)
- dipalmitoyl phosphatidylglycerol (MNXM734041; chebi:60724), C38H75O10P, charge 0, SMILES CCCCCCCCCCCCCCCC(=O)OCC(COP(=O)(O)OCC(O)CO)OC(=O)CCCCCCCCCCCCCCC
- Chlorophyll a (MNXM736583; biggM:cholphya)
- distearoyl phosphatidylglycerol (MNXM737492; chebi:61056), C42H83O10P, charge 0, SMILES CCCCCCCCCCCCCCCCCC(=O)OCC(COP(=O)(O)OCC(O)CO)OC(=O)CCCCCCCCCCCCCCCCC
- L-serine (MNXM737787; chebi:33384), C3H7NO3, charge 0, SMILES [NH3+][C@@H](CO)C(=O)[O-]
- Heme A (MNXM737850; keggC:C15670), C49H56FeN4O6, charge 0, SMILES C=CC1=C(C)/C2=C/C3=C(C(O)CC/C=C(\C)CC/C=C(\C)CCC=C(C)C)C(C)=C4/C=C5\N=C(/C=C6C(/CCC(=O)O)=C(C)/C(=C/C1=N2)N/6[Fe]N43)C(CCC(=O)O)=C5C=O
- L-cysteine (MNXM738068; chebi:35235), C3H7NO2S, charge 0, SMILES [NH3+][C@@H](CS)C(=O)[O-]
- NADPH (MNXM738702; chebi:57783), C21H26N7O17P3, charge -4, SMILES NC(=O)C1=CN([C@@H]2O[C@H](COP(=O)([O-])OP(=O)([O-])OC[C@H]3O[C@@H](N4C=NC5=C4N=CN=C5N)[C@H](OP(=O)([O-])[O-])[C@@H]3O)[C@@H](O)[C@H]2O)C=CC1
- L-methionine (MNXM738804; chebi:57844), C5H11NO2S, charge 0, SMILES CSCC[C@H]([NH3+])C(=O)[O-]
- L-arginine (MNXM739527; chebi:32682), C6H15N4O2, charge 1, SMILES NC(=[NH2+])NCCC[C@H]([NH3+])C(=O)[O-]
- Phosphatidylglycerol (dihexadec-9-enoyl, n-C16:1) (MNXM739991; biggM:pg161), C38H70O10P, charge -1, SMILES CCCCCCC=CCCCCCCCC(=O)OCC(COP(=O)([O-])OCC(O)CO)OC(=O)CCCCCCCC=CCCCCCC
- L-glutamate (MNXM741173; chebi:29985), C5H8NO4, charge -1, SMILES [NH3+][C@@H](CCC(=O)[O-])C(=O)[O-]
- L-tryptophan (MNXM741553; chebi:57912), C11H12N2O2, charge 0, SMILES [NH3+][C@@H](CC1=CNC2=C1C=CC=C2)C(=O)[O-]
- L-phenylalanine (MNXM741664; chebi:58095), C9H11NO2, charge 0, SMILES [NH3+][C@@H](CC1=CC=CC=C1)C(=O)[O-]
- L-tyrosine (MNXM76; chebi:58315), C9H11NO3, charge 0, SMILES [NH3+][C@@H](CC1=CC=C(O)C=C1)C(=O)[O-]
- NAD(+) (MNXM8; chebi:57540), C21H26N7O14P2, charge -1, SMILES NC(=O)C1=CC=C[N+]([C@@H]2O[C@H](COP(=O)([O-])OP(=O)([O-])OC[C@H]3O[C@@H](N4C=NC5=C4N=CN=C5N)[C@H](O)[C@@H]3O)[C@@H](O)[C@H]2O)=C1
- Co(2+) (MNXM90960; chebi:48828), Co, charge 2, SMILES [Co+2]
- K(+) (MNXM95; chebi:29103), K, charge 1, SMILES [K+]
- H2O (WATER; mnx:WATER), H2O, charge 0, SMILES [H]O[H]

The same reaction in each source database:
- BiGG: 39.21 ADP C10H12N5O10P2 [cytosol] + 39.21 H+ [cytosol] + 39.2062 Phosphate [cytosol] + 0.63107 Diphosphate [cytosol] = BIOMASS [cytosol] + 0.000223 10-Formyltetrahydrofolate [cytosol] + 0.000223 5-Methyltetrahydrofolate [cytosol] + 0.000279 Acetyl-CoA [cytosol] + 0.000223 Adenosylcobalamin [cytosol] + 0.39075 L-Alanine [cytosol] + 0.000223 S-Adenosyl-L-methionine [cytosol] + 0.23195 L-Arginine [cytosol] + 0.18658 L-Asparagine [cytosol] + 0.23149 L-Aspartate [cytosol] + 39.3462 ATP C10H12N5O13P3 [cytosol] + 0.004512 Calcium [cytosol] + 0.000223 Chorismate [cytosol] + 0.0001675 Coenzyme A [cytosol] + 0.0030293 Co2+ [cytosol] + 0.1241 CTP C9H12N3O14P3 [cytosol] + 0.003008 Copper [cytosol] + 0.045834 L-Cysteine [cytosol] + 0.026311 DATP C10H12N5O12P3 [cytosol] + 0.024022 DCTP C9H12N3O13P3 [cytosol] + 0.024092 DGTP C10H12N5O13P3 [cytosol] + 0.026402 DTTP C10H13N2O14P3 [cytosol] + 0.0002233 Flavin adenine dinucleotide oxidized [cytosol] + 0.006816 Fe2+ mitochondria [cytosol] + 0.006816 Iron (Fe3+) [cytosol] + 0.25602 L-Glutamine [cytosol] + 0.27871 L-Glutamate [cytosol] + 0.33982 Glycine [cytosol] + 0.000223 Reduced glutathione [cytosol] + 0.13259 GTP C10H12N5O14P3 [cytosol] + 34.6099 H2O H2O [cytosol] + 0.000223 Heme O C49H56FeN4O5 [cytosol] + 0.085649 L-Histidine [cytosol] + 0.28889 L-Isoleucine [cytosol] + 0.1692 Potassium [cytosol] + 0.52501 L-Leucine [cytosol] + 0.025228 Lipid A Disaccharide [cytosol] + 0.1926 L-Lysine [cytosol] + 3.1267e-05 Malonyl CoA C24H33N7O19P3S [cytosol] + 0.090279 L-Methionine [cytosol] + 0.0075733 Magnesium [cytosol] + 0.0002233 5,10-Methylenetetrahydrofolate [cytosol] + 0.003029 Manganese [cytosol] + 0.0030293 Molybdate [cytosol] + 0.003787 Sodium [cytosol] + 0.0017867 Nicotinamide adenine dinucleotide [cytosol] + 4.4667e-05 Nicotinamide adenine dinucleotide - reduced [cytosol] + 0.00011167 Nicotinamide adenine dinucleotide phosphate [cytosol] + 0.000335 Nicotinamide adenine dinucleotide phosphate - reduced [cytosol] + 0.01136 Ammonium [cytosol] + 0.0079965 Phosphatidylglycerol (dihexadecanoyl, n-C16:0) [cytosol] + 0.00013632 Phosphatidylglycerol (dihexadec-9-enoyl, n-C16:1) [cytosol] + 0.00027416 Phosphatidylglycerol (dioctadecanoyl, n-C18:0) [cytosol] + 0.00051025 Phosphatidylglycerol (dioctadec-11-enoyl, n-C18:1) [cytosol] + 0.18473 L-Phenylalanine [cytosol] + 0.00022333 Protoheme C34H30FeN4O4 [cytosol] + 0.23611 L-Proline [cytosol] + 0.03327 Putrescine [cytosol] + 0.00022333 Riboflavin C17H20N4O6 [cytosol] + 0.26713 L-Serine [cytosol] + 0.003787 Sulfate [cytosol] + 0.0067443 Spermidine [cytosol] + 9.8267e-05 Succinyl-CoA [cytosol] + 0.00022333 5,6,7,8-Tetrahydrofolate [cytosol] + 0.25278 L-Threonine [cytosol] + 0.071297 L-Tryptophan [cytosol] + 0.13426 L-Tyrosine [cytosol] + 5.353e-05 Undecaprenyl diphosphate [cytosol] + 0.13735 UTP C9H11N2O15P3 [cytosol] + 0.31019 L-Valine [cytosol] + 0.003008 Zinc [cytosol] + 0.000223 Heme A C49H55FeN4O6 [cytosol] + 0.0034222 Beta-Carotene [cytosol] + 0.0029056 Zeaxanthin [cytosol] + 0.0025182 Echinenone [cytosol] + 0.021191 Chlorophyll a [cytosol] + 0.030329 1,2-Diacyl-3-beta-D-galactosyl-sn-glycerol (n-C16) [cytosol] + 0.020767 Digalactosyl-diacylglycerol(n-C16) [cytosol] + 0.0017653 1,2-Diacyl-3-beta-D-galactosyl-sn-glycerol (n-C16 1) [cytosol] + 0.0015338 Digalactosyl-diacylglycerol(n-C16 1) [cytosol] + 7.8137e-05 1,2-Diacyl-3-beta-D-galactosyl-sn-glycerol (n-C18 0) [cytosol] + 0.0003552 Digalactosyl-diacylglycerol(n-C18 0) [cytosol] + 0.00072349 1,2-Diacyl-3-beta-D-galactosyl-sn-glycerol (n-C18 1) [cytosol] + 0.00046418 Digalactosyl-diacylglycerol(n-C18 1) [cytosol] + 0.00072349 1,2-Diacyl-3-beta-D-galactosyl-sn-glycerol (n-C18 1) [cytosol] + 0.00046418 Digalactosyl-diacylglycerol(n-C18 1) [cytosol] + 0.0096572 1,2-Diacyl-3-beta-D-galactosyl-sn-glycerol (n-C18 2) [cytosol] + 0.0053017 Digalactosyl-diacylglycerol(n-C18 2) [cytosol] + 0.014397 1,2-Diacyl-3-beta-D-galactosyl-sn-glycerol (n-C18 3) [cytosol] + 0.011532 Digalactosyl-diacylglycerol(n-C18 3) [cytosol] + 7.2349e-05 1,2-Diacyl-3-beta-D-galactosyl-sn-glycerol (n-C18 3) [cytosol] + 0.00015136 Digalactosyl-diacylglycerol(n-C18 3) [cytosol] + 0.00043409 1,2-Diacyl-3-beta-D-galactosyl-sn-glycerol (n-C18 4) [cytosol] + 0.00062563 Digalactosyl-diacylglycerol(n-C18 4) [cytosol] + 0.0016142 Gamma-Carotene [cytosol] + 0.00051025 Phosphatidylglycerol (dioctadec-9-enoyl, n-C18 1) [cytosol] + 0.0051823 Phosphatidylglycerol (dioctadec-9-12-dienoyl, n-C18 2) [cytosol] + 1e-06 Phosphatidylglycerol (dioctadec-6-9-12-trienoyl, n-C18 3) [cytosol] + 0.0012947 Phosphatidylglycerol (dioctadec-9-12-15-trienoyl, n-C18 3) [cytosol] + 1e-06 Phosphatidylglycerol (dioctadec-6-9-12-15-tetraenoyl, n-C18 4) [cytosol] + 0.025228 Peptidoglycan subunit of Synechocystis sp. PCC8603 [periplasm] + 0.023887 Sulfoquinovosyldiacylglycerol (n-C16 0) [cytosol] + 0.0027596 Sulfoquinovosyldiacylglycerol (n-C16 1) [cytosol] + 0.00025246 Sulfoquinovosyldiacylglycerol (n-C18 3) [cytosol] + 0.00052434 Sulfoquinovosyldiacylglycerol (n-C18 0) [cytosol] + 0.0030684 Sulfoquinovosyldiacylglycerol (n-C18 1) [cytosol] + 0.0030684 Sulfoquinovosyldiacylglycerol (n-C18 1) [cytosol] + 0.0081564 Sulfoquinovosyldiacylglycerol (n-C18 2) [cytosol] + 0.00034956 Sulfoquinovosyldiacylglycerol (n-C18 3) [cytosol] + 1e-06 Sulfoquinovosyldiacylglycerol (n-C18 4) [cytosol] + 1.4478e-05 Gamma-Tocopherol [cytosol] + 0.00026324 Alpha-Tocopherol [cytosol] + 0.00022376 Delta-Tocopherol [cytosol] + 1.4478e-05 Beta-Tocopherol [cytosol] + 0.0016444 Phylloquinone [cytosol]

Names: Heterotrophic Biomass Ecuation

Source identifiers: BiGG BIOMASS_Ec_SynHetero
MetaNetX MNXR96273
